Ortholog: octaprenyl-diphosphate synthase
KEGG ortholog K02523
Symbol: ispB
EC: 2.5.1.90

Reactions catalysed:
- trans,trans-Farnesyl diphosphate + 5 Isopentenyl diphosphate <=> all-trans-Octaprenyl diphosphate + 5 Diphosphate (R09248)

Pathways:
- Terpenoid backbone biosynthesis (map00900)
- Biosynthesis of secondary metabolites (map01110)

Functional classification:
- KEGG Orthology (KO) > Brite Hierarchies > Protein families: metabolism > Prenyltransferases
- Enzymes > 2. Transferases > 2.5  Transferring alkyl or aryl groups, other than methyl groups > 2.5.1  Transferring alkyl or aryl groups, other than methyl groups (only sub-subclass identified to date) > 2.5.1.90  all-trans-octaprenyl-diphosphate synthase
- Prenyltransferases > Terpene biosynthesis > Prenyl diphosphate synthase

Genes in model organisms:
- Escherichia coli K-12 MG1655: ispB
- Pseudomonas aeruginosa PAO1: ispB

Cross-references:
- COG: COG0142

References:
- Asai K et al. The identification of Escherichia coli ispB (cel) gene encoding the octaprenyl diphosphate synthase. Biochem Biophys Res Commun 202:340-5 (1994) PMID:8037730
